p53 pathway

Organism: Homo sapiens
Source: NCI-Nature Pathway Interaction Database p53regulationpathway

Outcomes:
- apoptosis: activated by: Thymocyte
- apoptosis: activated by: p53 (TP53) {O-phospho-L-serine at 15, O-phospho-L-serine at 20}
- proteasomal ubiquitin-dependent protein catabolic process: activated by: DNA damage
- proteasomal ubiquitin-dependent protein catabolic process: negative regulators: p53/PIN1
- proteasomal ubiquitin-dependent protein catabolic process: activated by: MDM2
- proteasomal ubiquitin-dependent protein catabolic process: activated by: MDM2/UBCH5/Cbp/p300
- proteasomal ubiquitin-dependent protein catabolic process: activated by: MDM2/UBCH5 {form 1}
- proteasomal ubiquitin-dependent protein catabolic process: activated by: ARF-BP1 (HUWE1)
- proteasomal ubiquitin-dependent protein catabolic process: activated by: COP1
- proteasomal ubiquitin-dependent protein catabolic process: activated by: PIRH2 (RCHY1)

Steps (the source gives no order; links and order are inferred where one step's product is used by another):

1. Complex assembly
Equation: PP2A-Bprime + Cyclin G1 (CCNG1) -> Cyclin G1/PP2A-Bprime
Where:
  PP2A-Bprime = complex of PPP2R4 (PTPA), PP2CA (PPP2CA)
  Cyclin G1/PP2A-Bprime = complex of Cyclin G1 (CCNG1), PPP2R4 (PTPA), PP2CA (PPP2CA)
References, PMID: 11983168
Leads to: step 2

2.
Equation: MDM2 {inactive, O-phospho-L-threonine at 216} -> MDM2
Catalysed by: Cyclin G1/PP2A-Bprime
References, PMID: 11983168
Leads to: step 3, step 16, step 9, step 5, step 7, step 8, step 45, step 15, step 17, step 18, proteasomal ubiquitin-dependent protein catabolic process

3.
Equation: MDM2 -> MDM2 {inactive, O-phospho-L-serine at 395} [nucleus]
Catalysed by: ATM
Activated by: the process DNA damage
References, PMID: 10611322, 11331603
Leads to: step 4

4.
Equation: MDM2 {inactive, O-phospho-L-serine at 395} [nucleus] -> MDM2
Catalysed by: WIP1 (PPM1D)
References, PMID: 17936559
Leads to: step 3, step 16, step 9, step 5, step 7, step 8, step 45, step 15, step 17, step 18, proteasomal ubiquitin-dependent protein catabolic process

5.
Equation: MDM2 -> MDM2 {ubiquitinylated lysine}
Catalysed by: PCAF (KAT2B) [nucleus]
Activated by: the process DNA damage
References, PMID: 17293853
Leads to: step 6

6.
Equation: MDM2 {ubiquitinylated lysine} -> MDM2
Catalysed by: HAUSP/DAXX
Negative regulators: RASSF1A | the process response to DNA damage stimulus
Where:
  HAUSP/DAXX = complex of USP7, DAXX
References, PMID: 18566590, 16845383
Leads to: step 3, step 16, step 9, step 5, step 7, step 8, step 45, step 15, step 17, step 18, proteasomal ubiquitin-dependent protein catabolic process

7.
Equation: MDM2 -> MDM2 {ubiquitinylated lysine}
Activated by: the process response to DNA damage stimulus
Negative regulators: MDM4 [nucleus]
References, PMID: 11606419, 15029243
Leads to: step 6

8.
Equation: MDM2 -> MDM2 {inactive, O-phospho-L-threonine at 216}
Catalysed by: CDK2/Cyclin A [nucleus]
Activated by: the process G1/S transition of mitotic cell cycle
Where:
  CDK2/Cyclin A = complex of CDK2, cyclin A (CCNA2)
References, PMID: 11359766
Leads to: step 2

9. Complex assembly
Equation: MDM2 + UBCH5 (UBE2D1) -> MDM2/UBCH5 {form 1}
Where:
  MDM2/UBCH5 {form 1} = complex of MDM2, UBCH5 (UBE2D1)
References, PMID: 9450543
Leads to: step 10, step 14, step 34, step 35, step 11, proteasomal ubiquitin-dependent protein catabolic process

10.
Equation: p53 (TP53) -> p53 (TP53) {ubiquitinylated lysine}
Compartment: cytoplasm
Catalysed by: MDM2/UBCH5 {form 1}
References, PMID: 11127820
Leads to: step 36

11.
Equation: MDM2/UBCH5 {form 1} -> MDM2/UBCH5 {form 2}
Catalysed by: Akt1 {active, O-phospho-L-threonine at 308} [plasma membrane]
Where:
  MDM2/UBCH5 {form 2} = complex of UBCH5 (UBE2D1), MDM2 {O-phospho-L-serine at 166}
References, PMID: 11715018, 11504915
Leads to: step 12

12. Transport
Equation: MDM2/UBCH5 {form 2} -> MDM2/UBCH5 {form 2} [nucleus]
References, PMID: 11715018, 11504915
Leads to: step 13

13. Complex assembly
Equation: MDM2/UBCH5 {form 2} + Cbp/p300 -> MDM2/UBCH5/Cbp/p300
Compartment: nucleus
Where:
  Cbp/p300 = any of p300 (EP300), CBP (CREBBP)
  MDM2/UBCH5/Cbp/p300 = complex of UBCH5 (UBE2D1), MDM2 {O-phospho-L-serine at 166}, Cbp/p300
References, PMID: 11715018
Leads to: proteasomal ubiquitin-dependent protein catabolic process

14. Complex assembly
Equation: YY1 [nucleus] + MDM2/UBCH5 {form 1} -> MDM2/UBCH5/YY1 [nucleus]
Where:
  MDM2/UBCH5/YY1 = complex of MDM2, UBCH5 (UBE2D1), YY1
References, PMID: 15210108
Leads to: step 46

15.
Equation: MDM2 -> MDM2 {inactive, O-phospho-L-serine at 407}
Catalysed by: ATR
References, PMID: 14654783
Leads to: step 35

16.
Equation: MDM2 -> MDM2 {inactive, O4'-phospho-L-tyrosine at 394} [nucleus]
Catalysed by: c-Abl (ABL1)
References, PMID: 12110584

17. Complex assembly
Equation: MDM2 + p14ARF (CDKN2A) -> p14ARF/MDM2 [nucleus]
Where:
  p14ARF/MDM2 = complex of p14ARF (CDKN2A), MDM2 {inactive}
References, PMID: 9724636, 9529248, 9878046, 9529249

18. Complex assembly
Equation: RPL23 + MDM2 + RPL5 + RPL11 -> MDM2/RPL5/RPL11/RPL23 [nucleus]
Where:
  MDM2/RPL5/RPL11/RPL23 = complex of RPL11, MDM2 {inactive}, RPL23, RPL5
References, PMID: 15314173, 12842086, 15308643, 14612427

19.
Equation: p53 (TP53) {acetylated residue} -> p53 (TP53)
Compartment: nucleus
Catalysed by: MDM2/KAP1
Activated by: the process histone deacetylase activity
Where:
  MDM2/KAP1 = complex of MDM2, KAP1 (TRIM28)
References, PMID: 16107876
Leads to: step 20, step 39, step 58, step 34, step 35, step 40, step 45, step 43, step 46, step 47

20. Complex assembly
Equation: 4 p53 (TP53) -> p53 (tetramer) {form 2}
Compartment: nucleus
Where:
  p53 (tetramer) {form 2} = complex of 4 p53 (TP53)
Leads to: step 30, step 50, step 21, step 31, step 26, step 28, step 25, step 56, step 32, step 33

21.
Equation: p53 (tetramer) {form 2} -> p53 (tetramer) {form 5}
Compartment: nucleus
Catalysed by: SET7 (SETD7)
Activated by: the process DNA damage
Where:
  p53 (tetramer) {form 5} = complex of 4 p53 (TP53) {methylated L-lysine at 372}
References, PMID: 15525938, 17646389
Leads to: step 22, step 25, step 23

22.
Equation: p53 (tetramer) {form 5} -> p53 (tetramer) {form 6}
Compartment: nucleus
Catalysed by: hMOF (KAT8)
Activated by: the process response to stress
Where:
  p53 (tetramer) {form 6} = complex of 4 p53 (TP53) {N-acetylated L-lysine at 120, methylated L-lysine at 372}
References, PMID: 17534149, 17189187
Leads to: step 24, step 53

23.
Equation: p53 (tetramer) {form 5} -> p53 (tetramer) {form 6}
Compartment: nucleus
Catalysed by: TIP60 (KAT5)
Activated by: the process response to stress
References, PMID: 17534149, 17189187, 17189186
Leads to: step 24, step 53

24. Complex assembly
Inputs: p53 (tetramer) {form 6}
Compartment: nucleus

25.
Equation: p53 (tetramer) {form 2} -> p53 (tetramer) {inactive}
Compartment: nucleus
Catalysed by: SMYD2
Negative regulators: p53 (tetramer) {form 5}
Where:
  p53 (tetramer) {inactive} = complex of 4 p53 (TP53) {methylated L-lysine at 370}
References, PMID: 17108971

26.
Equation: p53 (tetramer) {form 2} -> p53 (tetramer) {form 3}
Compartment: nucleus
Catalysed by: E4F1
Activated by: the process Ultraviolet Radiation
Where:
  p53 (tetramer) {form 3} = complex of 4 p53 (TP53) {ubiquitinylated lysine at 320}
References, PMID: 17110336, 9288740
Leads to: step 27

27. Complex assembly
Inputs: p53 (tetramer) {form 3}
Compartment: nucleus

28.
Equation: p53 (tetramer) {form 2} -> p53 (tetramer) {form 8}
Compartment: nucleus
Catalysed by: SET8 (KMT5A)
Where:
  p53 (tetramer) {form 8} = complex of 4 p53 (TP53) {methylated L-lysine at 382}
References, PMID: 17707234
Leads to: step 29

29. Complex assembly
Inputs: p53 (tetramer) {form 8}
Compartment: nucleus

30.
Equation: p53 (tetramer) {form 2} -> p53 (tetramer) {form 4}
Compartment: nucleus
Catalysed by: HIPK2 [nuclear body]
Activated by: the process Ultraviolet Radiation
Negative regulators: iASPP (PPP1R13L)
Where:
  p53 (tetramer) {form 4} = complex of 4 p53 (TP53) {O-phospho-L-serine at 46}
References, PMID: 11740489, 17906639, 11780126

31.
Equation: p53 (tetramer) {form 2} -> p53 (tetramer) {form 4}
Compartment: nucleus
Catalysed by: PKC delta (PRKCD)
Activated by: the process DNA damage
Negative regulators: iASPP (PPP1R13L)
References, PMID: 17906639, 16377624

32.
Equation: p53 (tetramer) {form 2} -> p53 (tetramer) {form 9}
Compartment: nucleus
Catalysed by: PCAF (KAT2B)
Activated by: the process Ultraviolet Radiation
Where:
  p53 (tetramer) {form 9} = complex of 4 p53 (TP53) {N-acetylated L-lysine at 320}
References, PMID: 17110336, 9744860, 9891054

33.
Equation: p53 (tetramer) {form 2} -> p53 (tetramer) {form 4}
Compartment: nucleus
Catalysed by: p38 alpha (MAPK14) {active, O-phospho-L-threonine at 180, O4'-phospho-L-tyrosine at 182}
Activated by: the process Ultraviolet Radiation
Negative regulators: iASPP (PPP1R13L)
References, PMID: 10581258, 17906639

34. Transport with reaction
Equation: p53 (TP53) [nucleus] -> p53 (TP53) {ubiquitinylated lysine} [cytoplasm]
Catalysed by: MDM2/UBCH5 {form 1}
Negative regulators: p53 (TP53) {O-phospho-L-serine at 15, O-phospho-L-threonine at 18}
References, PMID: 14671306, 11340074, 10734067, 11713287
Leads to: step 36

35. Transport with reaction
Equation: p53 (TP53) [nucleus] -> p53 (TP53) {ubiquitinylated lysine} [cytoplasm]
Catalysed by: MDM2/UBCH5 {form 1}
Negative regulators: MDM2 {inactive, O-phospho-L-serine at 407}
References, PMID: 14671306, 11340074, 11713287, 14654783
Leads to: step 36

36. Transport
Equation: p53 (TP53) {ubiquitinylated lysine} [cytoplasm] -> p53 (TP53) {ubiquitinylated lysine} [mitochondrion]
Activated by: the process DNA damage
References, PMID: 17268548, 10821866, 12667443
Leads to: step 37

37.
Equation: p53 (TP53) {ubiquitinylated lysine} -> p53 (TP53)
Compartment: mitochondrion
Catalysed by: USP7
Activated by: the process DNA damage
References, PMID: 17268548
Leads to: step 38

38.
Inputs: p53 (TP53)
Compartment: mitochondrion

39.
Equation: p53 (TP53) -> p53 (TP53) {O-phospho-L-serine at 15}
Compartment: nucleus
Catalysed by: DNA-PK (ATR)
Activated by: the process Ionizing Radiation
References, PMID: 9363941
Leads to: step 42, step 41

40.
Equation: p53 (TP53) -> p53 (TP53) {O-phospho-L-serine at 15}
Compartment: nucleus
Catalysed by: ATM
Activated by: the process Ionizing Radiation
References, PMID: 9733515, 9733514
Leads to: step 42, step 41

41.
Equation: p53 (TP53) {O-phospho-L-serine at 15} -> p53 (TP53) {O-phospho-L-serine at 15, O-phospho-L-serine at 20}
Compartment: nucleus
Catalysed by: CHK1-2
Where:
  CHK1-2 = any of CHK1 (CHEK1), CHK2 (CHEK2)
References, PMID: 10673501
Leads to: apoptosis

42.
Equation: p53 (TP53) {O-phospho-L-serine at 15} -> p53 (TP53) {O-phospho-L-serine at 15, O-phospho-L-threonine at 18}
Compartment: nucleus
Catalysed by: CK1 family
Where:
  CK1 family = any of CK1 epsilon (CSNK1E), CK1 gamma-1 (CSNK1G1), CK1 alpha (CSNK1A1), CK1 gamma-3 (CSNK1G3), CK1 delta (CSNK1D), CK1 gamma-2 (CSNK1G2)
References, PMID: 10734067, 10606744

43.
Equation: p53 (TP53) -> p53 (TP53) {O-phospho-L-serine at 33, O-phospho-L-threonine at 81, O-phospho-L-serine at 315}
Compartment: nucleus
Catalysed by: CDK2/Cyclin A | p38 alpha (MAPK14) {active, O-phospho-L-threonine at 180, O4'-phospho-L-tyrosine at 182} | JNK1-2-active (MAPK8) {active}
Activated by: the process Ultraviolet Radiation
Where:
  JNK1-2-active (MAPK8) {active} = any of Jnk1 (MAPK8) {active, O-phospho-L-threonine at 183, O4'-phospho-L-tyrosine at 185}, JNK2 (MAPK9) {active, O-phospho-L-threonine at 183, O4'-phospho-L-tyrosine at 185}
References, PMID: 10581258, 11283254, 11078726
Leads to: step 44

44. Complex assembly
Equation: p53 (TP53) {O-phospho-L-serine at 33, O-phospho-L-threonine at 81, O-phospho-L-serine at 315} [nucleus] + PIN1 -> p53/PIN1 [nucleus]
Where:
  p53/PIN1 = complex of p53 (TP53) {O-phospho-L-serine at 33, O-phospho-L-threonine at 81, O-phospho-L-serine at 315}, PIN1
References, PMID: 12397361, 12397362
Leads to: proteasomal ubiquitin-dependent protein catabolic process

45. Complex assembly
Equation: p53 (TP53) [nucleus] + NEDD8 {active} -> p53/NEDD8 [nucleus]
Catalysed by: MDM2
Negative regulators: the process Ultraviolet Radiation
Where:
  p53/NEDD8 = complex of NEDD8, p53 (TP53) {inactive}
References, PMID: 15242646

46.
Equation: p53 (TP53) -> p53 (TP53) {ubiquitinylated lysine}
Compartment: nucleus
Catalysed by: MDM2/UBCH5/YY1
References, PMID: 9450543, 9153395, 14671306, 15210108, 9153396

47. Complex assembly
Equation: p53 (TP53) [nucleus] + NEDD8 {active} -> p53/NEDD8 [nucleus]
Catalysed by: FBXO11
References, PMID: 17098746

48. Transport with reaction
Equation: STRAP (TTC5) [cytoplasm] -> STRAP (TTC5) {O-phospho-L-serine at 203} [nucleus]
Catalysed by: ATM
Activated by: the process DNA damage
References, PMID: 15448695
Leads to: step 49

49. Complex assembly
Equation: PRMT5 + STRAP (TTC5) {O-phospho-L-serine at 203} [nucleus] -> STRAP/PRMT5 [nucleus]
Where:
  STRAP/PRMT5 = complex of PRMT5, STRAP (TTC5) {O-phospho-L-serine at 203}
References, PMID: 19011621
Leads to: step 50

50.
Equation: p53 (tetramer) {form 2} -> p53 (tetramer) {form 7}
Compartment: nucleus
Catalysed by: STRAP/PRMT5
Where:
  p53 (tetramer) {form 7} = complex of 4 p53 (TP53) {methylated L-arginine at 333, methylated L-arginine at 335, methylated L-arginine at 337}
References, PMID: 19011621
Leads to: step 51

51. Complex assembly
Inputs: p53 (tetramer) {form 7}
Compartment: nucleus

52. Complex assembly
Equation: SKP2 + Cbp/p300 [nucleus] -> Cbp/p300/SKP2
Where:
  Cbp/p300/SKP2 = complex of Cbp/p300 {inactive}, SKP2
  Cbp/p300 {inactive} = any of p300 (EP300), CBP (CREBBP)
References, PMID: 18243116
Leads to: step 53

53.
Equation: p53 (tetramer) {form 6} -> p53 (tetramer) {form 10}
Compartment: nucleus
Catalysed by: Cbp/p300
Activated by: the process Ionizing Radiation
Negative regulators: Cbp/p300/SKP2
Where:
  p53 (tetramer) {form 10} = complex of 4 p53 (TP53) {N-acetylated L-lysine at 120, N-acetylated L-lysine at 164, N-acetylated L-lysine at 370, methylated L-lysine at 372, N-acetylated L-lysine at 373, N-acetylated L-lysine at 381, N-acetylated L-lysine at 382, N-acetylated L-lysine at 386}
References, PMID: 18485870
Leads to: step 54

54. Complex assembly
Inputs: p53 (tetramer) {form 10}
Compartment: nucleus

55. Transport with reaction
Equation: DYRK2 [cytoplasm] -> DYRK2 {active} [nucleus]
Catalysed by: ATM
Activated by: the process DNA damage
References, PMID: 17349958
Leads to: step 56

56.
Equation: p53 (tetramer) {form 2} -> p53 (tetramer) {form 4}
Compartment: nucleus
Catalysed by: DYRK2 {active}
Negative regulators: iASPP (PPP1R13L)
References, PMID: 17906639, 17349958

57.
Equation: GSK3beta {inactive, O-phospho-L-serine at 9} -> GSK3beta [nucleus]
Activated by: the process response to endoplasmic reticulum stress
References, PMID: 14744935
Leads to: step 58

58. Transport with reaction
Equation: p53 (TP53) [nucleus] -> p53 (TP53) {inactive, O-phospho-L-serine at 315, O-phospho-L-serine at 376} [cytoplasm]
Catalysed by: GSK3beta [nucleus]
References, PMID: 14744935

59. Gene expression
Product: p53AIP1 (TP53AIP1)
Activated by: CSE1L [nucleus] | p53 (tetramer) {form 4} [nucleus]
References, PMID: 11030628, 17719542

60.
Equation: MDM4 -> MDM4 {O-phospho-L-serine at 342, O-phospho-L-serine at 367, O-phospho-L-serine at 403} [nucleus]
Catalysed by: ATM | CHK2 (CHEK2)
Activated by: the process DNA damage
References, PMID: 16163388

61. Complex assembly
Equation: ARF-BP1 (HUWE1) + p14ARF (CDKN2A) -> p14ARF/ARF-BP1
Where:
  p14ARF/ARF-BP1 = complex of p14ARF (CDKN2A), ARF-BP1 (HUWE1) {inactive}
References, PMID: 15989956

Genes (59): ABL1, AKT1, ATM, ATR, CCNA2, CCNG1, CDK2, CDKN2A, CHEK1, CHEK2, COP1, CREBBP, CSE1L, CSNK1A1, CSNK1D, CSNK1E, CSNK1G1, CSNK1G2, CSNK1G3, DAXX, DYRK2, E4F1, EP300, FBXO11, GSK3B, HIPK2, HUWE1, KAT2B, KAT5, KAT8, KMT5A, MAPK14, MAPK8, MAPK9, MDM2, MDM4, NEDD8, PIN1, PPM1D, PPP1R13L, PPP2CA, PRKCD, PRMT5, PTPA, RASSF1, RCHY1, RPL11, RPL23, RPL5, SETD7, SKP2, SMYD2, TP53, TP53AIP1, TRIM28, TTC5, UBE2D1, USP7, YY1